Baloxine
KEGG compound C09045

## Properties
- Formula: C21H24N2O4
- Exact mass: 368.1736
- Mol weight: 368.4263

## Classification
- Phytochemical compounds > Alkaloids > Alkaloids derived from tryptophan and anthranilic acid > Indole alkaloids

## Cross-references
- CAS: 38225-09-1
- PubChem: 11237
- ChEBI: 2988
- 3DMET: B02639
- NIKKAJI: J17.992B
